Organism: Homo sapiens
Source: CORUM
Purification: anti tag coimmunoprecipitation
Reference: PMID 12930902

Subunits (2):
- CHTF8 (chromosome transmission fidelity factor 8): Chromosome transmission fidelity protein 8 homolog
- DSCC1 (DNA replication and sister chromatid cohesion 1): Sister chromatid cohesion protein DCC1

Complex: CTF8-DCC1 subcomplex
Functions: protein binding; nucleus; chromosome segregation; chromosome organization
